Organism: Mus musculus
Source: CORUM 5.0

Subunits:
Kcne1
Kcne3
Kcnh8

Complex: Kcne1-Kcne3-Kcnh8 complex